enabled by SNCA Hsap
Organism: Mus musculus, Homo sapiens
Type: Gene Ontology causal activity model

Activities:
1. ubiquitin protein ligase activity, enabled by Wsb1 [PMID 27273569]
   input: Lrrk2 [PMID 27273569]
   part of: protein K27-linked ubiquitination (input Lrrk2) [PMID 27273569]

2. ubiquitin protein ligase activity, enabled by Stub1 [PMID 27273569]
   input: Lrrk2 [PMID 27273569]
   part of: protein ubiquitination (part of ubiquitin-dependent protein catabolic process (input Lrrk2)) [PMID 27273569]

3. activity of Wsb1 [PMID 27273569]
   is causally upstream of or within protein aggregate center assembly [PMID 27273569]

4. activity of Wsb1 [PMID 27273569]
   is causally upstream of or within step 5 (protein aggregate center assembly) [PMID 27273569]

5. protein aggregate center assembly
   occurs in: neuron [PMID 27273569]

6. protein binding, enabled by Wsb1 [PMID 27273569]

7. protein binding, enabled by WSB1 [PMID 27273569]

8. protein binding, enabled by Lrrk2 [PMID 27273569]

9. protein binding, enabled by LRRK2 [PMID 27273569]
Other statements:
- LRRK2 (located in Lewy body (part of substantia nigra)) [PMID 27273569]
- Lrrk2 (located in cytoplasm (part of neuron)) [PMID 27273569]
- SNCA (located in Lewy body (part of substantia nigra)) [PMID 27273569]
- WSB1 (located in Lewy body (part of substantia nigra)) [PMID 27273569]
- Wsb1
- Wsb1 (located in cytoplasm (part of neuron)) [PMID 27273569]
- molecular_function
- protein aggregate center assembly

Gene products: LRRK2, Lrrk2, SNCA, Stub1, WSB1, Wsb1